1,4-dihydroxy-2-nonene
Homo sapiens, Comparative Toxicogenomics Database, MeSH C091765

Interactions in context:
- [CYP1A2 protein results in increased reduction of 4-hydroxy-2-nonenal] which results in increased chemical synthesis of 1,4-dihydroxy-2-nonene (PMID 21766881)
- [CYP2B6 protein results in increased reduction of 4-hydroxy-2-nonenal] which results in increased chemical synthesis of 1,4-dihydroxy-2-nonene (PMID 21766881)
- [CYP2J2 protein results in increased reduction of 4-hydroxy-2-nonenal] which results in increased chemical synthesis of 1,4-dihydroxy-2-nonene (PMID 21766881)
- [[CYP3A4 protein co-treated with Oxygen co-treated with NADP] results in increased reduction of 4-hydroxy-2-nonenal] which results in increased chemical synthesis of 1,4-dihydroxy-2-nonene (PMID 21766881)
